Drug: Timepidium bromide hydrate (JP18)
KEGG drug D02535
Also called: Sesden (TN)

Properties:
Formula: C17H22NOS2. Br. H2O
Exact mass: 417.0432
Mol weight: 418.412

Efficacy:
Antispasmodic, Muscarinic acetylcholine receptor antagonist

Targets:
muscarinic cholinergic receptor antagonist

Pathways of the targets:
Calcium signaling pathway (hsa04020)
cAMP signaling pathway (hsa04024)
Neuroactive ligand-receptor interaction (hsa04080)
Cholinergic synapse (hsa04725)
Salivary secretion (hsa04970)
Gastric acid secretion (hsa04971)
Pancreatic secretion (hsa04972)

Interactions:
Drug interaction

Class:
Neuropsychiatric agent
DG01491  Muscarinic cholinergic receptor antagonist
Gastrointestinal agent
DG01975  Agents for peptic ulcer

Classification:
Anatomical Therapeutic Chemical (ATC) classification > A ALIMENTARY TRACT AND METABOLISM > A03 DRUGS FOR FUNCTIONAL GASTROINTESTINAL DISORDERS > A03A DRUGS FOR FUNCTIONAL GASTROINTESTINAL DISORDERS > A03AB Synthetic anticholinergics, quaternary ammonium compounds > A03AB19 Timepidium bromide
Therapeutic category of drugs in Japan > 1  Agents affecting nervous system and sensory organs > 12  Agents affecting peripheral nervous system > 124  Antispasmodics > 1249  Others
Risk category of Japanese OTC drugs > Second-class OTC drugs > Inorganic and organic chemicals > Timepidium bromide
Drug groups > Neuropsychiatric agent > DG01491  Muscarinic cholinergic receptor antagonist > DG00041  Timepidium bromide
Drug groups > Gastrointestinal agent > DG01975  Agents for peptic ulcer > DG00041  Timepidium bromide
Target-based classification of drugs > G Protein-coupled receptors > Rhodopsin family > Acetylcholine (muscarinic) > CHRM
Drugs listed in the Japanese Pharmacopoeia > Chemicals
Rx-to-OTC switch list in Japan [br08314.html]

Comment:
Quaternary ammonium compound
Therapeutic category: 1249
ATC code: A03AB19
Chemical structure group: DG00041
Product (DG00041): D02535<JP>

Cross-references:
PubChem: 17396706
LigandBox: D02535
